Organism: Saccharomyces cerevisiae S288C
Source: Saccharomyces Genome Database (part 3 of 6)

- ZRT1 (YGL255W), high-affinity Zn(2+) transporter ZRT1: microarray RNA expression level, cellular response to stress; microarray RNA expression level
- ADH4 (YGL256W), alcohol dehydrogenase ADH4: microarray RNA expression level, cellular response to stress
- VEL1 (YGL258W), Vel1p: microarray RNA expression level, cellular response to stress
- PAU11 (YGL261C), seripauperin PAU11: microarray RNA expression level, cellular response to stress
- EFM5 (YGR001C), protein-lysine N-methyltransferase: microarray RNA expression level, cellular response to stress
- SWC4 (YGR002C), Swc4p: microarray RNA expression level, cellular response to stress
- CUL3 (YGR003W), cullin CUL3: microarray RNA expression level, cellular response to stress
- TFG2 (YGR005C), transcription factor IIF subunit TFG2: microarray RNA expression level, cellular response to stress; microarray RNA expression level
- PRP18 (YGR006W), mRNA splicing protein PRP18: microarray RNA expression level, cellular response to stress
- SEC9 (YGR009C), Sec9p: microarray RNA expression level, cellular response to stress
- THG1 (YGR024C), tRNA guanylyltransferase: microarray RNA expression level, cellular response to stress
- RPS25A (YGR027C), 40S ribosomal protein eS25 RPS25A: microarray RNA expression level, cellular response to stress; microarray RNA expression level
- POP6 (YGR030C), ribonuclease P/MRP protein subunit POP6: microarray RNA expression level, cellular response to stress
- GSC2 (YGR032W), 1,3-beta-glucan synthase GSC2: microarray RNA expression level
- TIM21 (YGR033C), Tim21p: microarray RNA expression level, cellular response to stress
- RPL26B (YGR034W), 60S ribosomal protein uL24 RPL26B: microarray RNA expression level
- YGR035C, uncharacterized protein: microarray RNA expression level, cellular response to stress
- ACB1 (YGR037C), long-chain fatty acid transporter ACB1: microarray RNA expression level, cellular response to stress
- BUD9 (YGR041W), Bud9p: microarray RNA expression level, cellular response to stress
- NQM1 (YGR043C), sedoheptulose-7-phosphate:D-glyceraldehyde-3-phosphate transaldolase NQM1: microarray RNA expression level, cellular response to stress
- RME1 (YGR044C), Rme1p: microarray RNA expression level, cellular response to stress
- TAM41 (YGR046W), putative phosphatidate cytidylyltransferase: microarray RNA expression level
- UFD1 (YGR048W), polyubiquitin-binding protein UFD1: microarray RNA expression level, cellular response to stress
- SCM4 (YGR049W), Scm4p: microarray RNA expression level, cellular response to stress
- YGR050C, uncharacterized protein: microarray RNA expression level, cellular response to stress
- FMP48 (YGR052W), protein kinase FMP48: microarray RNA expression level, cellular response to stress
- RSC1 (YGR056W), RSC subunit protein RSC1: microarray RNA expression level, cellular response to stress
- ERG25 (YGR060W), methylsterol monooxygenase: microarray RNA expression level, cellular response to stress
- ADE6 (YGR061C), phosphoribosylformylglycinamidine synthase: microarray RNA expression level, cellular response to stress
- SPT4 (YGR063C), transcription elongation factor SPT4: microarray RNA expression level, cellular response to stress
- VHT1 (YGR065C), Vht1p: microarray RNA expression level, cellular response to stress
- ART5 (YGR068C), Art5p: microarray RNA expression level, cellular response to stress
- UPF3 (YGR072W), Upf3p: microarray RNA expression level, cellular response to stress
- SMD1 (YGR074W), mRNA splicing protein SMD1: microarray RNA expression level, cellular response to stress
- YGR079W, uncharacterized protein: microarray RNA expression level, cellular response to stress
- RPL11B (YGR085C), 60S ribosomal protein uL5 RPL11B: microarray RNA expression level, cellular response to stress; microarray RNA expression level
- PDC6 (YGR087C), indolepyruvate decarboxylase 6: microarray RNA expression level
- UTP22 (YGR090W), rRNA-processing protein UTP22: microarray RNA expression level, cellular response to stress
- DBF2 (YGR092W), serine/threonine-protein kinase DBF2: microarray RNA expression level, cellular response to stress
- DRN1 (YGR093W), Drn1p: microarray RNA expression level, cellular response to stress
- VAS1 (YGR094W), valine--tRNA ligase: microarray RNA expression level, cellular response to stress; microarray RNA expression level
- RRP46 (YGR095C), exosome non-catalytic core subunit RRP46: microarray RNA expression level, cellular response to stress
- NOP7 (YGR103W), mRNA-binding ribosome synthesis protein NOP7: microarray RNA expression level, cellular response to stress
- VMA21 (YGR105W), Vma21p: microarray RNA expression level, cellular response to stress
- CLB1 (YGR108W), B-type cyclin CLB1: microarray RNA expression level
- SHY1 (YGR112W), cytochrome oxidase assembly protein SHY1: microarray RNA expression level, cellular response to stress
- RPS23A (YGR118W), 40S ribosomal protein uS12 RPS23A: microarray RNA expression level, cellular response to stress; microarray RNA expression level
- MEP1 (YGR121C), ammonium permease MEP1: microarray RNA expression level, cellular response to stress
- PPT1 (YGR123C), protein serine/threonine phosphatase: microarray RNA expression level, cellular response to stress; microarray RNA expression level
- ASN2 (YGR124W), asparagine synthase (glutamine-hydrolyzing) 2: microarray RNA expression level, cellular response to stress; microarray RNA expression level
- UTP8 (YGR128C), Utp8p: microarray RNA expression level, cellular response to stress
- YGR130C, uncharacterized protein: microarray RNA expression level, cellular response to stress
- PRE9 (YGR135W), proteasome core particle subunit alpha 3: microarray RNA expression level, cellular response to stress
- LSB1 (YGR136W), Lsb1p: microarray RNA expression level
- YGR137W: microarray RNA expression level
- VPS62 (YGR141W), Vps62p: microarray RNA expression level, cellular response to stress
- THI4 (YGR144W), thiamine thiazole synthase: microarray RNA expression level, cellular response to stress
- ENP2 (YGR145W), ribosome biosynthesis protein ENP2: microarray RNA expression level, cellular response to stress
- ECL1 (YGR146C), Ecl1p: microarray RNA expression level, cellular response to stress
- RPL24B (YGR148C), 60S ribosomal protein eL24 RPL24B: microarray RNA expression level, cellular response to stress
- YGR151C: microarray RNA expression level, cellular response to stress
- RSR1 (YGR152C), Ras family GTPase RSR1: microarray RNA expression level, cellular response to stress
- CYS4 (YGR155W), cystathionine beta-synthase CYS4: microarray RNA expression level, cellular response to stress; microarray RNA expression level
- MTR3 (YGR158C), exosome non-catalytic core subunit MTR3: microarray RNA expression level, cellular response to stress
- NSR1 (YGR159C), Nsr1p: microarray RNA expression level, cellular response to stress; microarray RNA expression level
- YGR160W: microarray RNA expression level
- TIF4631 (YGR162W), translation initiation factor eIF4G: microarray RNA expression level, cellular response to stress
- GTR2 (YGR163W), Gtr2p: microarray RNA expression level, cellular response to stress
- PUS6 (YGR169C), pseudouridine synthase PUS6: microarray RNA expression level, cellular response to stress
- PSD2 (YGR170W), phosphatidylserine decarboxylase 2: microarray RNA expression level, cellular response to stress
- RBG2 (YGR173W), Rbg2p: microarray RNA expression level, cellular response to stress
- ERG1 (YGR175C), squalene monooxygenase: microarray RNA expression level, cellular response to stress
- ATF2 (YGR177C), alcohol O-acetyltransferase: microarray RNA expression level, cellular response to stress; microarray RNA expression level
- OKP1 (YGR179C), Okp1p: microarray RNA expression level, cellular response to stress; microarray RNA expression level
- TYS1 (YGR185C), tyrosine--tRNA ligase TYS1: microarray RNA expression level, cellular response to stress; microarray RNA expression level
- HGH1 (YGR187C), Hgh1p: microarray RNA expression level, cellular response to stress
- TDH3 (YGR192C), glyceraldehyde-3-phosphate dehydrogenase (phosphorylating) TDH3: microarray RNA expression level, cellular response to stress
- SKI6 (YGR195W), exosome non-catalytic core subunit SKI6: microarray RNA expression level, cellular response to stress
- FYV8 (YGR196C), Fyv8p: microarray RNA expression level, cellular response to stress
- YPP1 (YGR198W), Ypp1p: microarray RNA expression level, cellular response to stress
- PMT6 (YGR199W), dolichyl-phosphate-mannose-protein mannosyltransferase PMT6: microarray RNA expression level, cellular response to stress
- ELP2 (YGR200C), Elongator subunit ELP2: microarray RNA expression level, cellular response to stress
- PCT1 (YGR202C), choline-phosphate cytidylyltransferase: microarray RNA expression level, cellular response to stress
- YCH1 (YGR203W), phosphatase YCH1: microarray RNA expression level, cellular response to stress
- ADE3 (YGR204W), trifunctional formate-tetrahydrofolate ligase/methenyltetrahydrofolate cyclohydrolase/methylenetetrahydrofolate dehydrogenase ADE3: microarray RNA expression level, cellular response to stress; microarray RNA expression level
- ZPR1 (YGR211W), zinc finger-containing protein ZPR1: microarray RNA expression level
- RPS0A (YGR214W), 40S ribosomal protein uS2 RPS0A: microarray RNA expression level, cellular response to stress; microarray RNA expression level
- CCH1 (YGR217W), calcium channel protein CCH1: microarray RNA expression level, cellular response to stress
- TOS2 (YGR221C), Tos2p: microarray RNA expression level, cellular response to stress
- SMI1 (YGR229C), Smi1p: microarray RNA expression level, cellular response to stress
- BNS1 (YGR230W), Bns1p: microarray RNA expression level, cellular response to stress
- NAS6 (YGR232W), Nas6p: microarray RNA expression level, cellular response to stress
- YHB1 (YGR234W), flavohemoglobin: microarray RNA expression level, cellular response to stress; microarray RNA expression level
- MIC26 (YGR235C), Mic26p: microarray RNA expression level
- PEX21 (YGR239C), Pex21p: microarray RNA expression level, cellular response to stress
- PFK1 (YGR240C), 6-phosphofructokinase subunit alpha: microarray RNA expression level, cellular response to stress
- YAP1802 (YGR241C), Yap1802p: microarray RNA expression level, cellular response to stress
- SDA1 (YGR245C), Sda1p: microarray RNA expression level, cellular response to stress
- CPD1 (YGR247W), 2',3'-cyclic-nucleotide 3'-phosphodiesterase: microarray RNA expression level, cellular response to stress
- RIE1 (YGR250C), Rie1p: microarray RNA expression level
- NOP19 (YGR251W), Nop19p: microarray RNA expression level, cellular response to stress
- ENO1 (YGR254W), phosphopyruvate hydratase ENO1: microarray RNA expression level
- COQ6 (YGR255C), putative N,N-dimethylaniline monooxygenase COQ6: microarray RNA expression level, cellular response to stress
- RAD2 (YGR258C), ssDNA endodeoxyribonuclease RAD2: microarray RNA expression level, cellular response to stress
- TNA1 (YGR260W), Tna1p: microarray RNA expression level, cellular response to stress
- APL6 (YGR261C), AP-3 complex subunit beta: microarray RNA expression level, cellular response to stress
- SAY1 (YGR263C), steryl deacetylase: microarray RNA expression level, cellular response to stress
- MES1 (YGR264C), methionine--tRNA ligase MES1: microarray RNA expression level, cellular response to stress
- FOL2 (YGR267C), GTP cyclohydrolase I: microarray RNA expression level, cellular response to stress
- YTA7 (YGR270W), chromatin segregase YTA7: microarray RNA expression level, cellular response to stress
- EFG1 (YGR271C-A), Efg1p: microarray RNA expression level, cellular response to stress
- TAF1 (YGR274C), histone acetyltransferase: microarray RNA expression level, cellular response to stress
- RTT102 (YGR275W), Rtt102p: microarray RNA expression level, cellular response to stress
- RNH70 (YGR276C), Rnh70p: microarray RNA expression level, cellular response to stress
- SCW4 (YGR279C), putative family 17 glucosidase: microarray RNA expression level
- PXR1 (YGR280C), telomerase inhibitor: microarray RNA expression level, cellular response to stress
- UPA1 (YGR283C), putative methyltransferase: microarray RNA expression level, cellular response to stress
- MAL11 (YGR289C), alpha-glucoside permease: microarray RNA expression level, cellular response to stress
- PAU12 (YGR294W), seripauperin PAU12: microarray RNA expression level, cellular response to stress
- RPL14B (YHL001W), 60S ribosomal protein eL14 RPL14B: microarray RNA expression level, cellular response to stress; microarray RNA expression level
- YHL008C, uncharacterized protein: microarray RNA expression level, cellular response to stress
- YHL009W-A, gag protein: microarray RNA expression level
- PRS3 (YHL011C), ribose phosphate diphosphokinase subunit PRS3: microarray RNA expression level, cellular response to stress; microarray RNA expression level
- OTU2 (YHL013C), deubiquitinase OTU2: microarray RNA expression level, cellular response to stress
- RPS20 (YHL015W), 40S ribosomal protein uS10 RPS20: microarray RNA expression level
- DUR3 (YHL016C), Dur3p: microarray RNA expression level, cellular response to stress
- AIM17 (YHL021C), Aim17p: microarray RNA expression level
- WSC4 (YHL028W), Wsc4p: microarray RNA expression level, cellular response to stress; microarray RNA expression level
- GUT1 (YHL032C), glycerol kinase: microarray RNA expression level, cellular response to stress
- RPL8A (YHL033C), 60S ribosomal protein eL8 RPL8A: microarray RNA expression level, cellular response to stress; microarray RNA expression level
- EFM1 (YHL039W), protein-lysine N-methyltransferase: microarray RNA expression level
- ARN1 (YHL040C), siderophore transporter: microarray RNA expression level, cellular response to stress
- YHL042W, uncharacterized protein: microarray RNA expression level, cellular response to stress
- PAU13 (YHL046C), seripauperin PAU13: microarray RNA expression level, cellular response to stress
- YHL049C, uncharacterized protein: microarray RNA expression level
- YHL050C, uncharacterized protein: microarray RNA expression level, cellular response to stress
- TCD1 (YHR003C), tRNA threonylcarbamoyladenosine dehydratase: microarray RNA expression level, cellular response to stress
- GPA1 (YHR005C), guanine nucleotide-binding protein subunit alpha: microarray RNA expression level
- ERG11 (YHR007C), sterol 14-demethylase: microarray RNA expression level, cellular response to stress
- SOD2 (YHR008C), superoxide dismutase SOD2: microarray RNA expression level, cellular response to stress
- TDA3 (YHR009C), Tda3p: microarray RNA expression level, cellular response to stress
- RPL27A (YHR010W), 60S ribosomal protein eL27 RPL27A: microarray RNA expression level, cellular response to stress; microarray RNA expression level
- VPS29 (YHR012W), retromer subunit VPS29: microarray RNA expression level, cellular response to stress
- MIP6 (YHR015W), Mip6p: microarray RNA expression level, cellular response to stress
- YSC84 (YHR016C), Ysc84p: microarray RNA expression level, cellular response to stress
- DED81 (YHR019C), asparagine--tRNA ligase DED81: microarray RNA expression level, cellular response to stress; microarray RNA expression level
- YHR020W, proline--tRNA ligase: microarray RNA expression level, cellular response to stress; microarray RNA expression level
- RPS27B (YHR021C), 40S ribosomal protein eS27 RPS27B: microarray RNA expression level, cellular response to stress
- THR1 (YHR025W), homoserine kinase: microarray RNA expression level, cellular response to stress; microarray RNA expression level
- YHI9 (YHR029C), Yhi9p: microarray RNA expression level, cellular response to stress
- RRM3 (YHR031C), DNA helicase: microarray RNA expression level, cellular response to stress
- ERC1 (YHR032W), Erc1p: microarray RNA expression level, cellular response to stress; microarray RNA expression level
- DOG2 (YHR043C), 2-deoxyglucose-6-phosphatase: microarray RNA expression level, cellular response to stress
- DDE1 (YHR045W), Dde1p: microarray RNA expression level, cellular response to stress
- INM1 (YHR046C), inositol monophosphate 1-phosphatase INM1: microarray RNA expression level, cellular response to stress
- YHK8 (YHR048W), Yhk8p: microarray RNA expression level, cellular response to stress
- FSH1 (YHR049W), putative serine hydrolase: microarray RNA expression level, cellular response to stress
- SMF2 (YHR050W), divalent metal ion transporter SMF2: microarray RNA expression level, cellular response to stress
- CIC1 (YHR052W), Cic1p: microarray RNA expression level, cellular response to stress
- CUP1-1 (YHR053C), metallothionein CUP1-1: microarray RNA expression level, cellular response to stress
- RPP1 (YHR062C), RNA-binding RNA processing protein RPP1: microarray RNA expression level, cellular response to stress
- PAN5 (YHR063C), 2-dehydropantoate 2-reductase PAN5: microarray RNA expression level, cellular response to stress
- SSZ1 (YHR064C), ribosome-associated complex protein SSZ1: microarray RNA expression level, cellular response to stress
- RRP3 (YHR065C), RNA-dependent ATPase RRP3: microarray RNA expression level, cellular response to stress
- DYS1 (YHR068W), deoxyhypusine synthase: microarray RNA expression level, cellular response to stress
- RRP4 (YHR069C), exosome non-catalytic core subunit RRP4: microarray RNA expression level, cellular response to stress
- PCL5 (YHR071W), Pcl5p: microarray RNA expression level, cellular response to stress
- ERG7 (YHR072W), lanosterol synthase ERG7: microarray RNA expression level, cellular response to stress
- IRE1 (YHR079C), bifunctional endoribonuclease/protein kinase IRE1: microarray RNA expression level, cellular response to stress
- LRP1 (YHR081W), Lrp1p: microarray RNA expression level, cellular response to stress; microarray RNA expression level
- IPI1 (YHR085W), Ipi1p: microarray RNA expression level, cellular response to stress
- GAR1 (YHR089C), H/ACA snoRNP pseudouridylase subunit GAR1: microarray RNA expression level, cellular response to stress; microarray RNA expression level
- YNG2 (YHR090C), histone acetyltransferase YNG2: microarray RNA expression level, cellular response to stress
- HXT4 (YHR092C), hexose transporter HXT4: microarray RNA expression level, cellular response to stress
- GEP4 (YHR100C), phosphatidylglycerophosphatase: microarray RNA expression level, cellular response to stress
- BIG1 (YHR101C), Big1p: microarray RNA expression level, cellular response to stress
- CDC12 (YHR107C), septin CDC12: microarray RNA expression level, cellular response to stress
- UBA4 (YHR111W), Uba4p: microarray RNA expression level, cellular response to stress
- APE4 (YHR113W), aspartyl aminopeptidase: microarray RNA expression level
- SET1 (YHR119W), histone methyltransferase SET1: microarray RNA expression level, cellular response to stress
- LSM12 (YHR121W), Lsm12p: microarray RNA expression level, cellular response to stress
- CIA2 (YHR122W), iron-sulfur cluster assembly protein CIA2: microarray RNA expression level, cellular response to stress
- EPT1 (YHR123W), bifunctional diacylglycerol cholinephosphotransferase/ethanolaminephosphotransferase: microarray RNA expression level, cellular response to stress
- ANS1 (YHR126C), Ans1p: microarray RNA expression level, cellular response to stress
- FUR1 (YHR128W), uracil phosphoribosyltransferase: microarray RNA expression level, cellular response to stress; microarray RNA expression level
- NSG1 (YHR133C), Nsg1p: microarray RNA expression level, cellular response to stress
- WSS1 (YHR134W), metalloendopeptidase WSS1: microarray RNA expression level, cellular response to stress
- ARO9 (YHR137W), aromatic-amino-acid:2-oxoglutarate transaminase: microarray RNA expression level
- RPL42B (YHR141C), 60S ribosomal protein eL42 RPL42B: microarray RNA expression level
- CHS7 (YHR142W), Chs7p: microarray RNA expression level, cellular response to stress
- RPC10 (YHR143W-A), DNA-directed RNA polymerase core subunit RPC10: microarray RNA expression level, cellular response to stress
- DCD1 (YHR144C), deoxycytidine monophosphate deaminase: microarray RNA expression level, cellular response to stress
- YHR145C: microarray RNA expression level, cellular response to stress
- IMP3 (YHR148W), snoRNA-binding rRNA-processing protein IMP3: microarray RNA expression level, cellular response to stress
- SPO12 (YHR152W), Spo12p: microarray RNA expression level, cellular response to stress
- RTT107 (YHR154W), Rtt107p: microarray RNA expression level, cellular response to stress
- REC104 (YHR157W), Rec104p: microarray RNA expression level, cellular response to stress
- MPC2 (YHR162W), mitochondrial pyruvate carrier: microarray RNA expression level, cellular response to stress
- DNA2 (YHR164C), bifunctional ATP-dependent DNA helicase/ssDNA endodeoxyribonuclease DNA2: microarray RNA expression level, cellular response to stress
- DBP8 (YHR169W), ATP-dependent RNA helicase DBP8: microarray RNA expression level, cellular response to stress
- NMD3 (YHR170W), ribosome-binding protein NMD3: microarray RNA expression level, cellular response to stress
- ENO2 (YHR174W), phosphopyruvate hydratase ENO2: microarray RNA expression level
- CTR2 (YHR175W), low-affinity Cu transporter: microarray RNA expression level, cellular response to stress
- STB5 (YHR178W), Stb5p: microarray RNA expression level, cellular response to stress
- OYE2 (YHR179W), NADPH dehydrogenase: microarray RNA expression level, cellular response to stress
- GND1 (YHR183W), phosphogluconate dehydrogenase (decarboxylating) GND1: microarray RNA expression level, cellular response to stress
- SSP1 (YHR184W), Ssp1p: microarray RNA expression level, cellular response to stress
- IKI1 (YHR187W), Elongator subunit IKI1: microarray RNA expression level, cellular response to stress
- CTF8 (YHR191C), Ctf8p: microarray RNA expression level, cellular response to stress
- EGD2 (YHR193C), Egd2p: microarray RNA expression level, cellular response to stress
- UTP9 (YHR196W), Utp9p: microarray RNA expression level, cellular response to stress
- RIX1 (YHR197W), Rix1p: microarray RNA expression level, cellular response to stress
- RPN10 (YHR200W), proteasome regulatory particle base subunit RPN10: microarray RNA expression level, cellular response to stress
- PPX1 (YHR201C), exopolyphosphatase: microarray RNA expression level, cellular response to stress
- RPS4B (YHR203C), 40S ribosomal protein eS4 RPS4B: microarray RNA expression level
- BAT1 (YHR208W), branched-chain-amino-acid transaminase BAT1: microarray RNA expression level, cellular response to stress; microarray RNA expression level
- CRG1 (YHR209W), S-adenosylmethionine-dependent methyltransferase: microarray RNA expression level, cellular response to stress
- YHR210C, aldose 1-epimerase superfamily protein: microarray RNA expression level, cellular response to stress
- PHO12 (YHR215W), acid phosphatase PHO12: microarray RNA expression level
- IMD2 (YHR216W), IMP dehydrogenase IMD2: microarray RNA expression level, cellular response to stress; microarray RNA expression level
- URM1 (YIL008W), ubiquitin-related modifier URM1: microarray RNA expression level, cellular response to stress
- EST3 (YIL009C-A), telomerase subunit EST3: microarray RNA expression level, cellular response to stress
- TIR3 (YIL011W), Tir3p: microarray RNA expression level, cellular response to stress
- PDR11 (YIL013C), ATP-binding cassette multidrug transporter PDR11: microarray RNA expression level, cellular response to stress
- BAR1 (YIL015W), aspartyl protease BAR1: microarray RNA expression level, cellular response to stress
- RPL2B (YIL018W), 60S ribosomal protein uL2 RPL2B: microarray RNA expression level
- FAF1 (YIL019W), Faf1p: microarray RNA expression level, cellular response to stress
- HIS6 (YIL020C), 1-(5-phosphoribosyl)-5- ((5-phosphoribosylamino)methylideneamino)imidazole-4-carboxamide isomerase HIS6: microarray RNA expression level, cellular response to stress
- TIM44 (YIL022W), protein translocase subunit TIM44: microarray RNA expression level, cellular response to stress
- SSM4 (YIL030C), E3 ubiquitin-protein ligase SSM4: microarray RNA expression level, cellular response to stress
- PRM2 (YIL037C), pheromone-regulated protein PRM2: microarray RNA expression level, cellular response to stress
- APQ12 (YIL040W), Apq12p: microarray RNA expression level, cellular response to stress
- AGE2 (YIL044C), GTPase-activating protein AGE2: microarray RNA expression level, cellular response to stress
- PIG2 (YIL045W), putative protein phosphatase regulator PIG2: microarray RNA expression level, cellular response to stress
- DFG10 (YIL049W), putative polyprenol reductase: microarray RNA expression level
- PCL7 (YIL050W), Pcl7p: microarray RNA expression level, cellular response to stress
- MMF1 (YIL051C), isoleucine biosynthesis protein MMF1: microarray RNA expression level
- RPL34B (YIL052C), 60S ribosomal protein eL34 RPL34B: microarray RNA expression level
- GPP1 (YIL053W), glycerol-1-phosphatase GPP1: microarray RNA expression level, cellular response to stress; microarray RNA expression level
- RPS24B (YIL069C), 40S ribosomal protein eS24 RPS24B: microarray RNA expression level
- SER33 (YIL074C), phosphoglycerate dehydrogenase SER33: microarray RNA expression level, cellular response to stress
- SEC28 (YIL076W), coatomer subunit epsilon: microarray RNA expression level, cellular response to stress
- THS1 (YIL078W), threonine--tRNA ligase THS1: microarray RNA expression level, cellular response to stress
- AIR1 (YIL079C), TRAMP complex RNA-binding subunit: microarray RNA expression level, cellular response to stress
- YIL080W: microarray RNA expression level, cellular response to stress
- YIL082W: microarray RNA expression level
- ICE2 (YIL090W), Ice2p: microarray RNA expression level, cellular response to stress
- UTP25 (YIL091C), rRNA-binding ribosome biosynthesis protein UTP25: microarray RNA expression level, cellular response to stress
- LYS12 (YIL094C), homoisocitrate dehydrogenase: microarray RNA expression level, cellular response to stress
- BMT5 (YIL096C), 25S rRNA (uracil2634-N3)-methyltransferase: microarray RNA expression level, cellular response to stress
- FYV10 (YIL097W), glucose-induced degradation complex subunit FYV10: microarray RNA expression level, cellular response to stress
- XBP1 (YIL101C), Xbp1p: microarray RNA expression level, cellular response to stress
- DPH1 (YIL103W), 2-(3-amino-3-carboxypropyl)histidine synthase: microarray RNA expression level, cellular response to stress
- SHQ1 (YIL104C), Hsp90 cochaperone SHQ1: microarray RNA expression level, cellular response to stress
- HPM1 (YIL110W), protein-histidine N-methyltransferase: microarray RNA expression level, cellular response to stress
- COX5B (YIL111W), cytochrome c oxidase subunit Vb: microarray RNA expression level, cellular response to stress
- SDP1 (YIL113W), mitogen-activated protein kinase tyrosine protein phosphatase SDP1: microarray RNA expression level, cellular response to stress
- POR2 (YIL114C), putative porin POR2: microarray RNA expression level, cellular response to stress
- PRM5 (YIL117C), pheromone-regulated protein PRM5: microarray RNA expression level, cellular response to stress
- RHO3 (YIL118W), Rho family GTPase RHO3: microarray RNA expression level, cellular response to stress
- RPI1 (YIL119C), Rpi1p: microarray RNA expression level, cellular response to stress
- QDR1 (YIL120W), multidrug transporter: microarray RNA expression level, cellular response to stress
- POG1 (YIL122W), Pog1p: microarray RNA expression level, cellular response to stress
- STH1 (YIL126W), RSC chromatin remodeling complex ATPase subunit STH1: microarray RNA expression level, cellular response to stress
- RRT14 (YIL127C), Rrt14p: microarray RNA expression level, cellular response to stress
- RPL16A (YIL133C), 60S ribosomal protein uL13 RPL16A: microarray RNA expression level, cellular response to stress; microarray RNA expression level
- FLX1 (YIL134W), flavin adenine dinucleotide transporter FLX1: microarray RNA expression level, cellular response to stress
- TMA108 (YIL137C), Tma108p: microarray RNA expression level, cellular response to stress
- NDC80 (YIL144W), kinetochore-associated Ndc80 complex subunit NDC80: microarray RNA expression level
- RPL40A (YIL148W), ubiquitin-60S ribosomal protein eL40 RPL40A fusion protein: microarray RNA expression level
- VPR1 (YIL152W), Vpr1p: microarray RNA expression level, cellular response to stress
- RRD1 (YIL153W), peptidylprolyl isomerase RRD1: microarray RNA expression level, cellular response to stress
- GUT2 (YIL155C), glycerol-3-phosphate dehydrogenase: microarray RNA expression level
- UBP7 (YIL156W), ubiquitin-specific protease UBP7: microarray RNA expression level, cellular response to stress
- CSS1 (YIL169C), Css1p: microarray RNA expression level
- YIL175W, pseudo: microarray RNA expression level, cellular response to stress
- PAU14 (YIL176C), seripauperin PAU14: microarray RNA expression level, cellular response to stress
- YIL177C, Y' element ATP-dependent helicase: microarray RNA expression level, cellular response to stress
- MPH1 (YIR002C), 3'-5' DNA helicase: microarray RNA expression level, cellular response to stress
- AIM21 (YIR003W), Aim21p: microarray RNA expression level, cellular response to stress
- PRI1 (YIR008C), DNA primase subunit PRI1: microarray RNA expression level, cellular response to stress
- MSL1 (YIR009W), U2 snRNP complex subunit MSL1: microarray RNA expression level, cellular response to stress
- STS1 (YIR011C), Sts1p: microarray RNA expression level, cellular response to stress
- YVH1 (YIR026C), tyrosine protein phosphatase YVH1: microarray RNA expression level, cellular response to stress
- DAL1 (YIR027C), allantoinase: microarray RNA expression level, cellular response to stress
- DAL4 (YIR028W), allantoin permease: microarray RNA expression level, cellular response to stress
- MGA2 (YIR033W), Mga2p: microarray RNA expression level, cellular response to stress
- NRE1 (YIR035C), sepiapterin reductase family protein: microarray RNA expression level, cellular response to stress; microarray RNA expression level
- HYR1 (YIR037W), peroxiredoxin HYR1: microarray RNA expression level
- PAU15 (YIR041W), seripauperin PAU15: microarray RNA expression level, cellular response to stress
- YIR043C, pseudo: microarray RNA expression level, cellular response to stress
- YJL009W: microarray RNA expression level, cellular response to stress
- NOP9 (YJL010C), RNA-binding RNA processing protein NOP9: microarray RNA expression level, cellular response to stress
- RPC17 (YJL011C), DNA-directed RNA polymerase III subunit RPC17: microarray RNA expression level, cellular response to stress
- MPS3 (YJL019W), Mps3p: microarray RNA expression level, cellular response to stress
- BBC1 (YJL020C), Bbc1p: microarray RNA expression level, cellular response to stress
- PET130 (YJL023C), Pet130p: microarray RNA expression level, cellular response to stress
- RRN7 (YJL025W), Rrn7p: microarray RNA expression level, cellular response to stress
- RNR2 (YJL026W), ribonucleotide-diphosphate reductase subunit RNR2: microarray RNA expression level, cellular response to stress
- HCA4 (YJL033W), RNA-dependent ATPase HCA4: microarray RNA expression level, cellular response to stress
- KAR2 (YJL034W), Hsp70 family ATPase KAR2: microarray RNA expression level, cellular response to stress
- TAD2 (YJL035C), tRNA(adenine34) deaminase: microarray RNA expression level, cellular response to stress
- IRC18 (YJL037W), Irc18p: microarray RNA expression level, cellular response to stress
- LOH1 (YJL038C), Loh1p: microarray RNA expression level
- NSP1 (YJL041W), FG-nucleoporin NSP1: microarray RNA expression level, cellular response to stress
- MHP1 (YJL042W), Mhp1p: microarray RNA expression level, cellular response to stress
- GYP6 (YJL044C), GTPase-activating protein GYP6: microarray RNA expression level, cellular response to stress
- UBX6 (YJL048C), Ubx6p: microarray RNA expression level, cellular response to stress
- CHM7 (YJL049W), phosphatidic acid-binding protein CHM7: microarray RNA expression level
- MTR4 (YJL050W), ATP-dependent RNA helicase MTR4: microarray RNA expression level, cellular response to stress
- TDH1 (YJL052W), glyceraldehyde-3-phosphate dehydrogenase (phosphorylating) TDH1: microarray RNA expression level
- YJL068C, S-formylglutathione hydrolase: microarray RNA expression level, cellular response to stress
- UTP18 (YJL069C), Utp18p: microarray RNA expression level, cellular response to stress
- JEM1 (YJL073W), Jem1p: microarray RNA expression level, cellular response to stress
- SMC3 (YJL074C), cohesin subunit SMC3: microarray RNA expression level, cellular response to stress
- ICS3 (YJL077C), Ics3p: microarray RNA expression level, cellular response to stress; microarray RNA expression level
- PRY1 (YJL079C), sterol-binding protein: microarray RNA expression level, cellular response to stress; microarray RNA expression level
- SCP160 (YJL080C), Scp160p: microarray RNA expression level
- ALY2 (YJL084C), Aly2p: microarray RNA expression level, cellular response to stress
- SRS2 (YJL092W), DNA helicase SRS2: microarray RNA expression level, cellular response to stress
- KHA1 (YJL094C), Kha1p: microarray RNA expression level, cellular response to stress
- LSB6 (YJL100W), 1-phosphatidylinositol 4-kinase LSB6: microarray RNA expression level, cellular response to stress
- PRM10 (YJL108C), pheromone-regulated protein PRM10: microarray RNA expression level, cellular response to stress
- UTP10 (YJL109C), snoRNA-binding rRNA-processing protein UTP10: microarray RNA expression level, cellular response to stress
- GZF3 (YJL110C), Gzf3p: microarray RNA expression level, cellular response to stress
- YJL114W, gag protein: microarray RNA expression level
- ASF1 (YJL115W), nucleosome assembly factor ASF1: microarray RNA expression level, cellular response to stress
- NCA3 (YJL116C), SUN family protein NCA3: microarray RNA expression level, cellular response to stress
- ALB1 (YJL122W), Alb1p: microarray RNA expression level, cellular response to stress
- GCD14 (YJL125C), tRNA 1-methyladenosine methyltransferase subunit GCD14: microarray RNA expression level, cellular response to stress
- RPS21B (YJL136C), 40S ribosomal protein eS21 RPS21B: microarray RNA expression level, cellular response to stress; microarray RNA expression level
- GLG2 (YJL137C), glycogenin glucosyltransferase GLG2: microarray RNA expression level
- RPA34 (YJL148W), DNA-directed RNA polymerase I subunit RPA34: microarray RNA expression level, cellular response to stress
- INO1 (YJL153C), inositol-3-phosphate synthase INO1: microarray RNA expression level, cellular response to stress
- SSY5 (YJL156C), Ssy5p: microarray RNA expression level, cellular response to stress
- TPK1 (YJL164C), cAMP-dependent protein kinase catalytic subunit TPK1: microarray RNA expression level, cellular response to stress
- ERG20 (YJL167W), bifunctional (2E,6E)-farnesyl diphosphate synthase/dimethylallyltranstransferase: microarray RNA expression level, cellular response to stress
- ASG7 (YJL170C), Asg7p: microarray RNA expression level, cellular response to stress
- RPL17B (YJL177W), 60S ribosomal protein uL22 RPL17B: microarray RNA expression level
- RPS22A (YJL190C), 40S ribosomal protein uS8 RPS22A: microarray RNA expression level, cellular response to stress; microarray RNA expression level
- UBP12 (YJL197W), putative ubiquitin-specific protease UBP12: microarray RNA expression level, cellular response to stress
- PHO90 (YJL198W), SPX domain-containing inorganic phosphate transporter: microarray RNA expression level, cellular response to stress
- PRP21 (YJL203W), Prp21p: microarray RNA expression level, cellular response to stress
- NCE101 (YJL205C), Nce101p: microarray RNA expression level, cellular response to stress
- NUC1 (YJL208C), ribonuclease: microarray RNA expression level, cellular response to stress
- PEX2 (YJL210W), ubiquitin-protein ligase peroxin 2: microarray RNA expression level, cellular response to stress
- OPT1 (YJL212C), oligopeptide transporter OPT1: microarray RNA expression level, cellular response to stress
- YJL218W, acetyltransferase: microarray RNA expression level, cellular response to stress
- IMA4 (YJL221C), oligo-1,6-glucosidase IMA4: microarray RNA expression level, cellular response to stress
- PAU1 (YJL223C), seripauperin PAU1: microarray RNA expression level, cellular response to stress
- MPP10 (YJR002W), rRNA-processing protein MPP10: microarray RNA expression level, cellular response to stress
- SAG1 (YJR004C), Sag1p: microarray RNA expression level, cellular response to stress
- POL31 (YJR006W), DNA-directed DNA polymerase delta subunit POL31: microarray RNA expression level, cellular response to stress
- SUI2 (YJR007W), translation initiation factor eIF2 subunit alpha: microarray RNA expression level, cellular response to stress; microarray RNA expression level
- TDH2 (YJR009C), glyceraldehyde-3-phosphate dehydrogenase (phosphorylating) TDH2: microarray RNA expression level
- CAL4 (YJR011C), Cal4p: microarray RNA expression level, cellular response to stress
- ILV3 (YJR016C), dihydroxy-acid dehydratase ILV3: microarray RNA expression level, cellular response to stress; microarray RNA expression level
- TES1 (YJR019C), palmitoyl-CoA hydrolase: microarray RNA expression level, cellular response to stress
- BNA1 (YJR025C), 3-hydroxyanthranilate 3,4-dioxygenase: microarray RNA expression level, cellular response to stress
- RBH2 (YJR030C), Rbh2p: microarray RNA expression level, cellular response to stress

Regulator: SFP1
Regulator gene: YLR403W, zinc-coordinating transcription factor SFP1
